carbon concentration mechanism (Chlamydomonas)

Organisms with evidence: Chlamydomonas reinhardtii
Source: PlantCyc 17.0

Identifier: PWYIO2-3
Pathway class: Photosynthesis
References: PMID 16663206, 15122009

Summary:
A carbon concentration mechanism (CCM) exists in microalgae in response to increased O2 and decreased CO2 in the aquatic environment. A model of CCM (depicted here) has been hypothesized from some experimental evidence reported in Chlamydomonas. The core of this model includes active uptake of inorganic carbon, either in the form of CO2 or HCO3-, and concentration of CO2 at the site of RUBISCO called pyrenoid, a specialized stroma area that is surrounded by a thick starch sheath. In short, inorganic carbon enters the cell, accumulates in the chloroplast stroma as HCO3-. HCO3- enters the thylakoid lumen where it is dehydrated to CO2 which feeds into RUBISCO in the pyrenoid. It is not clear whether CO2 was released from HCO3- in all thylakoids throughout the stroma or only near the pyrenoid. Several lines of evidence support this model. An essential carbonic anhydrase, CAH3, is located in the thylakoid lumen. In CAH3 mutants cellular inorganic carbon accumulated to high levels but was not available for CO2 assimilation [PMID 16663206]. Consequently the mutants cannot survive under limited CO2 conditions. This indicates an critical role of the thylakoid-located CAH3 in CCM. A highly active carbonic anhydrase, CAH6, is located in the chloroplast stroma [PMID 15122009], suggesting HCO3- is the only inorganic carbon form in this location. Whether any transporters are required in CO2 uptake and subcellular transportation is not clear, but for HCO3- uptake/transport it is almost inevitable to involve transporter(s) located at the plasma membrane, chloroplast envelop and the thylakoid membrane. None of such transporters has been identified and confirmed although there are several predicted candidates.

Steps:
1. CO2 [in] => CO2 [out] (TRANS-RXNIO2-4)
   no enzyme is linked to this step in the database
2. CO2 [in] => CO2 [out] (TRANS-RXNIO2-5)
   no enzyme is linked to this step in the database
3. CO2 + H2O <=> hydrogen carbonate + H+ (EC 4.2.1.1; RXN0-5224)
   enzyme: carbonic anhydrase [Chlamydomonas reinhardtii], encoded by Cre12.g485050; evidence: PMID 17557885. Note: carbonic anhydrase 6, beta type, choroplast stroma localization: chloroplast stroma MapMan: 8.3 TCA / org. transformation.carbonic anhydrases  CATALYTIC ACTIVITY: H(2)CO(3) = CO(2) + H(2)O. SIMILARITY: Belongs to the beta-class carbonic anhydrase family.
   enzyme: carbonate dehydratase [Zea mays], encoded by Zm00001d044096, cah1 (Zm00001d044099)
4. hydrogen carbonate [in] => hydrogen carbonate [out] (TRANS-RXNIO2-1)
   enzyme: bicarbonate transporter [Chlamydomonas reinhardtii], encoded by NAR1.4 (Cre07.g335600); located in plasma membrane (sensu Viridiplantae); evidence: PMID 17578869, 11912227, 17932292, 18310352, 16905358. Note: putative plastidial membrane transporter belonging to the NAR1 family of putative transportersFormate nitrite transporter [NCBI Accession number AY612640] MapMan: 34.4 transport.nitrate
   enzyme: bicarbonate transporter [Chlamydomonas reinhardtii], encoded by NAR1.3 (CHLREDRAFT_194337); located in plasma membrane (sensu Viridiplantae); evidence: PMID 17578869, 11912227, 17932292, 18310352, 16905358. Note: Putative plastial membrane transporter. Formate nitrite transporter, NCBI Accession number AY612643part of the NAR1 gene family MapMan: 34.4 transport.nitrate ProMEX peptides
5. hydrogen carbonate [in] => hydrogen carbonate [out] (TRANS-RXNIO2-2)
   enzyme: bicarbonate transporter (chloroplast) [Chlamydomonas reinhardtii], encoded by NAR1.5 (CHLREDRAFT_137328); located in chloroplast membrane; evidence: PMID 17578869, 17932292, 18310352, 11912227. Note: Belonging to the NAR1 family, has a predicted chloroplast transit peptideputative nitrite transporter, possibly chloroplastic MapMan: 34.4 transport.nitrate
   enzyme: bicarbonate transporter [Chlamydomonas reinhardtii], encoded by NAR1.1 (CHLREDRAFT_192094); located in chloroplast membrane; evidence: PMID 17578869, 11912227, 17932292, 18310352. Note: Plastidic nitrite transporter: transport from cytosol to chloroplast, high affinity nitrite transporter. Localization: chloroplast membrane (experimental); Expression pattern: nitrate induced, ammonium repressed [PMID 10948261, 11912227] MapMan: 34.4 transport.nitrate ProMEX peptides
   enzyme: bicarbonate transporter [Chlamydomonas reinhardtii], encoded by NAR1.2 (Cre06.g309000); located in chloroplast membrane; evidence: PMID 17578869, 11912227, 17932292, 11089912, 18310352, 16905358, 15235119, 17291820. Note: Putative plastidial membrane transporter. Nitrite transporter-homologue, possibly chloroplastic, significant similarities with two anion transporters, the chloroplastic nitrite transporter NAR1 and formate transporters in bacteria. LCIA Induced by CO2-limiting stress but not regulated by nitrogen species through CCM1 [PMID 15235119] MapMan: 34.4 transport.nitrate
6. hydrogen carbonate [in] => hydrogen carbonate [out] (TRANS-RXNIO2-3)
   no enzyme is linked to this step in the database
   follows step 3
7. hydrogen carbonate + H+ => H2O + CO2 (EC 4.2.1.1; RXNIO2-10)
   enzyme: Carbonic anhydrase [Chlamydomonas reinhardtii], encoded by Cre09.g415700; evidence: PMID 9482718, 17557885. Note: Carbonic anhydrase, carbonate dehydratase (EC 4.2.1.1) precursor, alpha type; located in thylakoid lumen (TAT pathway); identical to CRU73856; PSII associated, involved in photosynthesis and CO2 concentration;.carbonic anhydrase 3, alpha type, chloroplast thylakoid lumen localization: chloroplast thylakoid lumen MapMan: 8.3 TCA / org. transformation.carbonic anhydrases

Genes (9): Cre12.g485050, Zm00001d044096, cah1, NAR1.4, NAR1.3, NAR1.5, NAR1.1, NAR1.2, Cre09.g415700
